Target: CA8
Organism: Homo sapiens
Identifier: P35219
Protein name: Carbonic anhydrase-related protein

Regulation collected from pathway and interaction resources:
1. E2F4 (Transcription factor E2F4) regulates transcription of CA8 [HTRIdb; PMID 17531812]
2. Binding partners, no direction known: CRX [HINT, IntAct; PMID 25910212, 25416956, 31515488]; GGA2 [HINT, IntAct; PMID 25910212, 25416956]; HSD17B14 [HINT, HuRI, IntAct; PMID 25910212, 25416956, 27107012, 31515488, 32296183]; ITPR1 [HINT, HPRD, Lit-BM-17; PMID 12611586, 33961781, 26186194]; LNX1 [HINT, IntAct; PMID 25910212, 25416956]; LRCH4 [HPRD, SPIKE; PMID 16169070]; MAGED1 [HINT, HuRI, IntAct; PMID 25910212, 25416956, 32296183]; SPDL1 [HINT, IntAct; PMID 25910212, 25416956]

Intercellular roles and location: intracellular